Purine metabolism in an organism that the file does not name
Subsystem of OptFlux repository model iLB1027, a genome-scale metabolic model of an organism that the file does not name. It holds 11 reactions and 15 genes.
The model file names no subsystems; reactions are grouped by the subsystem or pathway that their identifiers have in BiGG, VMH, KEGG or MetaCyc, so a group may be only a fragment of its pathway.

1. Guanylate cyclase, EC 4.6.1.1, 4.6.1.2
   GTP → Diphosphate + 3',5'-Cyclic GMP  (cytoplasm)
   Genes: (G_307632 or G_304691) or G_302071

2. (S)-Allantoin amidohydrolase, EC 3.5.2.5
   Allantoin + H2O → H+ + Allantoate  (cytoplasm)
   Genes: G_310029

3. Allantoate amidinohydrolase, EC 3.5.3.4
   Allantoate + H2O ⇌ (S)-Ureidoglycolate + Urea  (cytoplasm)
   Genes: G_310197

4. Bis(5"-nucleosyl)-tetraphosphatase (symmetrical), EC 3.6.1.41
   H2O + P1,P4-Bis(5'-adenosyl)tetraphosphate → 2 ADP + 2 H+  (cytoplasm)
   Genes: G_300313

5. dGTP:Pyruvate 2-O-phosphotransferase, EC 2.7.1.40
   H+ + Phosphoenolpyruvate + dGDP → dGTP + Pyruvate  (cytoplasm)
   Genes: (G_301920 or G_311084) or G_300925

6. Bis(5"-adenosyl)-triphosphatase, EC 3.6.1.29
   P1,P3-Bis(5'-adenosyl) triphosphate + H2O → ADP + 2 H+ + AMP  (cytoplasm)
   Genes: G_311504

7. Phosphoribosylaminoimidazole carboxylase, EC 4.1.1.21
   5-Amino-1-(5-phospho-D-ribosyl)imidazole-4-carboxylate + H+ ⇌ CO2 + 5-Amino-1-(5-phospho-D-ribosyl)imidazole  (cytoplasm)
   Genes: G_303388

8. Guanosine 3"-diphosphate 5"-triphosphate 5"-phosphohydrolase, EC 3.6.1.11, 3.6.1.40
   Guanosine 3'-diphosphate 5'-triphosphate + H2O ⇌ H+ + Phosphate + Guanosine 3',5'-bis(diphosphate)  (cytoplasm)
   Genes: G_306031

9. GMP:diphosphate 5-phospho-alpha-D-ribosyltransferase, EC 2.4.2.22, 2.4.2.7, 2.4.2.8
   Guanine + 5-Phospho-alpha-D-ribose 1-diphosphate ⇌ GMP + Diphosphate  (cytoplasm)
   Genes: G_310804

10. GMP-5"-nucleotidase, EC 3.1.3.5
   GMP + H2O ⇌ Phosphate + Guanosine  (cytoplasm)
   Genes: G_305003 or G_304984

11. dATP:Pyruvate 2-O-phosphotransferase, EC 2.7.1.40
   H+ + dADP + Phosphoenolpyruvate → dATP + Pyruvate  (cytoplasm)
   Genes: (G_301920 or G_311084) or G_300925

Genes: G_307632, G_304691, G_302071, G_310029, G_300313, G_305003, G_304984, G_301920, G_311084, G_300925, G_311504, G_310197, G_303388, G_306031, G_310804